Automatic matches of the figure's words to Homo sapiens gene names (unchecked): FAS, BID, BAX, APOF

Caption: Extrinsic and intrinsic apoptosis pathway and its regulation via p53. Under cellular stress, the extrinsic pathway is started by ligand binding to death receptors, including TNFα, Fas and TRAIL; this leads to the autoactivation of caspases-8 and -10, which in turn promote the catalytic activation of the effector caspase-3. Another target of caspase-8 is the pro-apoptotic protein Bid, which is hydrolyzed to tBid, inducing Bax oligomerization and mitochondria depolarization with release of cyt c. Along with the activation of caspase-9, these events amplify the apoptotic pathway. The intrinsic pathway involves the permeabilization of the mitochondrial external membrane, which facilitates the cytosolic release of pro-apoptotic proteins like SMAC/Diablo and cyt c, which are otherwise confined within the intermembrane space. cyt c binds the Apaf-1 protein, which in turn binds and activates caspase-9, responsible for the activation of apoptosis executioners: Caspases-3, -6, and -7. On the other hand, SMAC/Diablo inhibits IAPs, which bind and neutralize caspases-8 and -10. Another protein involved in apoptosis regulation is p53, which transcriptionally activates pro-apoptotic genes and inhibits anti-apoptotic genes, directly inhibiting BclXL and Bcl-2 in the mitochondria, favoring apoptosis. Continue arrows (↓) indicate activation, arrows with (⊥) indicate inhibition.
Paper: Crosstalk of the Wnt/β-Catenin Signaling Pathway in the Induction of Apoptosis on Cancer Cells. Cristina Trejo-Solis, et al. Pharmaceuticals (Basel). 2021 Sep;14(9):871. PMC8465904, F3
Pathway figure: Crosstalk of the Wnt/Beta-Catenin Signaling Pathway in the Induction of Apoptosis on Cancer Cells
